Regulon: MetR regulon
Species: Escherichia coli str. K-12 substr. MG1655
Database: RegPrecise 3
Biological process: Methionine biosynthesis
Effector: Homocysteine
Regulator family: LysR
Regulator locus tag: b3828
Regulog: MetR - Enterobacteriales
Regulator type: Transcription factor
Regulation mode: repressor (activator)
Size: 8 genes in 8 operons
Method: comparative genomics reconstruction; positions are relative to the first gene's start codon

Regulated operons:
Operon metR
  Sites: GCGCAAATTATTCAT at -34 (score 3.7); GTGAAGGACTTTCAT at -13 (score 4.9)
  metR (b3828): Homocysteine-responsive transcriptional regulator of methionine metabolism, LysR family
Operon metH
  Site: TTGAACAAATCTCAT at -109 (score 4.3)
  metH (b4019): 5-methyltetrahydrofolate--homocysteine methyltransferase (EC 2.1.1.13)
Operon luxS
  Site: ATGCGCGTCTTTCAT at -81 (score 4.2)
  luxS (b2687): S-ribosylhomocysteine lyase (EC 4.4.1.21) / Autoinducer-2 production protein LuxS
Operon hmp
  Site: ATGCAAATTTTTCAC at -125 (score 4.8)
  hmp (b2552): Flavohemoprotein (Hemoglobin-like protein) (Flavohemoglobin) (Nitric oxide dioxygenase) (EC 1.14.12.17)
Operon metE
  Site: ATGAAAGTCCTTCAC at -238 (score 4.9)
  metE (b3829): 5-methyltetrahydropteroyltriglutamate--homocysteine methyltransferase (EC 2.1.1.14)
Operon metA
  Site: TTGAAACTTTCTCAC at -111 (score 4.5)
  metA (b4013): Homoserine O-succinyltransferase (EC 2.3.1.46)
Operon metF
  Sites: ATGAAATATATTGAA at -295 (score 3.7); CTGAAGTTTTTTCAT at -156 (score 4.7); ATGAGCTTTTTTCAC at 0 (score 4.6)
  metF (b3941): 5,10-methylenetetrahydrofolate reductase (EC 1.5.1.20)
Operon glyA
  Site: GTGAAAAATTTGCAT at -217 (score 4.8)
  glyA (b2551): Serine hydroxymethyltransferase (EC 2.1.2.1)
